Allopregnan-20alpha-ol-3-one (cpd18024) in ModelSEED biochemistry

formula C21H34O2, charge 0; SMILES C[C@H](O)[C@H]1CC[C@H]2[C@@H]3CC[C@H]4CC(=O)CC[C@]4(C)[C@H]3CC[C@]12C; InChIKey DYVGYXXLXQESJE-SKLBOBKVSA-N

Synonyms: 5alpha-Pregnan-20alpha-ol-3-one

KEGG C18041

Consumed in:
- NADP + Allopregnan-20alpha-ol-3-one <=> NADPH + H+ + 5alpha-Pregnane-3,20-dione (rxn14177, EC 1.1.1.149)
- NADPH + H+ + Allopregnan-20alpha-ol-3-one <=> NADP + Allopregnane-3alpha,20alpha-diol (rxn14375, EC 1.1.1.213)